Disease: Fetal akinesia deformation sequence
KEGG disease H00987
Also called: Pena-Shokeir syndrome, type 1
Category: Congenital malformation

Fetal akinesia deformation sequence (FADS) is a heterogeneous disorder characterized by impaired fetal movement and resulting developmental defects. Fetal movement is essential for normal fetal development and growth. Intrauterine movement restriction causes growth retardation, congenital limb contractures, pterygia, pulmonary hypoplasia, and hydramnios.

Genes:
- (FADS1) MUSK (muscle associated receptor tyrosine kinase)
- (FADS2) RAPSN (receptor associated protein of the synapse)
- (FADS3) DOK7 (docking protein 7)
- (FADS4) NUP88 (nucleoporin 88)

Classification:
- Human diseases in ICD-11 classification > 20 Developmental anomalies > Multiple developmental anomalies or syndromes > LD2F  Syndromes with multiple structural anomalies, without predominant body system involvement

Cross-references:
- ICD-11: LD2F.1Y
- MeSH: C536647
- OMIM: 208150 618388 618389 618393

References:
- Michalk A et al. Acetylcholine receptor pathway mutations explain various fetal akinesia deformation sequence disorders. Am J Hum Genet 82:464-76 (2008) doi:10.1016/j.ajhg.2007.11.006
- Vogt J et al. Mutation analysis of CHRNA1, CHRNB1, CHRND, and RAPSN genes in multiple pterygium syndrome/fetal akinesia patients. Am J Hum Genet 82:222-7 (2008) doi:10.1016/j.ajhg.2007.09.016
- Vogt J et al. Germline mutation in DOK7 associated with fetal akinesia deformation sequence. J Med Genet 46:338-40 (2009) doi:10.1136/jmg.2008.065425
- Tan-Sindhunata MB et al. Identification of a Dutch founder mutation in MUSK causing fetal akinesia deformation sequence. Eur J Hum Genet 23:1151-7 (2015) doi:10.1038/ejhg.2014.273
- Bonnin E et al. Biallelic mutations in nucleoporin NUP88 cause lethal fetal akinesia deformation sequence. PLoS Genet 14:e1007845 (2018) doi:10.1371/journal.pgen.1007845
